Possible Homo sapiens genes, matched automatically to the figure's text: JAK2, STAT3, WTAP, METTL14, ALKBH5, HOXA10, MMP3, MMP10

Caption: The related regulators of N6‐methyladenosine (m6A), 5‐methylcytosine (m5C) and N7‐methylguanosine (m7G) are involved in the signalling pathways of drug resistance during tumour treatment. The JAK/STAT3 signalling pathway is the downstream pathway of cytokine signalling, which regulates cell development, differentiation, proliferation, apoptosis, etc. It not only participates in the regulation of normal physiological processes, but also plays an important role in the occurrence and development of tumours. PI3K/AKT signalling pathway is also one of the important signal transduction pathways in cells, and its main role is to inhibit cell apoptosis and promote proliferation. PI3K/AKT signalling pathway is abnormally regulated in a variety of malignant tumours, and then promotes tumour cell proliferation and neovascularisation, inhibits cell apoptosis, and is closely related to tumour invasion and metastasis
Paper: RNA methylation‐related inhibitors: Biological basis and therapeutic potential for cancer therapy. Huanxiang Chen, et al. Clin Transl Med. 2024 Apr;14(4). PMC10993167, F2
Pathway figure: Related regulators of N6‐methyladenosine (m6A), 5‐methylcytosine (m5C) and N7‐methylguanosine (m7G) are involved in the signalling pathways of drug resistance during tumour treatment
